# TAGLN2
Type: protein
Organism: Homo sapiens
Identifier: P37802
Protein name: Transgelin-2

Curated causal relations that act on it:
- MAPK1 (Mitogen-activated protein kinase 1) stabilizes TAGLN2 by phosphorylation at Ser145 (ARDDGLFsGDPNWFP).
  Evidence (PMID 30041673; Homo sapiens, SW-1990 cell): ERK2 interacted with 29-31 amino acids of transgelin-2 and subsequently phosphorylated the S145 residue of transgelin-2. S145 phosphorylation of transgelin-2 played important roles in cell proliferation and tumorigenesis of PDAC.  We found that the protein stability of transgelin-2 was regulated by KRAS. ERK-mediated phosphorylation resulted in accumulation of transgelin-2 protein.
- CDK14 (Cyclin-dependent kinase 14) down-regulates the activity of TAGLN2 by phosphorylation at Ser83 (PVKKIQAsTMAFKQM), Ser163 (KENPRNFsDNQLQEG).
  Evidence (PMID 21577206): This newly identified oncogene–tumor suppressor cascade, where oncogenic PFTK1 inactivates a tumor suppressor gene TAGLN2 via phosphorylation . Our data therefore underline much importance for S83 and S163 residues on TAGLN2 in its actin-binding capacity.